[myosin-light-chain] phosphatase
EC 3.1.3.53
Class: Hydrolases > Acting on ester bonds > Phosphoric-monoester hydrolases
Systematic name: [myosin-light-chain]-phosphate phosphohydrolase
Also called: myosin light chain kinase phosphatase; myosin phosphatase; myosin phosphatase; protein phosphatase 2A; myosin-light-chain-phosphatase

Reaction
[myosin light-chain] phosphate + H2O = [myosin light-chain] + phosphate

Reactions in KEGG
Myosin light chain phosphate + H2O <=> Myosin light chain + Orthophosphate (R03151)

Substrates
myosin light-chain phosphate; H2O

Products
[myosin light-chain]; phosphate

Comment
The enzyme is composed of three subunits. The holoenzyme dephosphorylates myosin light chains and EC 2.7.11.18, myosin-light-chain kinase, but not myosin; the catalytic subunit acts on all three substrates.

History
EC 3.1.3.53 created 1986

References
Pato MD and Adelstein RS. Purification and characterization of a multisubunit phosphatase from turkey gizzard smooth muscle. The effect of calmodulin binding to myosin light chain kinase on dephosphorylation. J Biol Chem 258:7047-54 (1983) PMID:6304072
